Spliceosome RNA helicase DDX39B (gene DDX39B, UniProt Q13838, HMDBP10642, locus 6p21.3); also called 56 kDa U2AF65-associated protein, ATP-dependent RNA helicase p47, DEAD box protein UAP56, HLA-B-associated transcript 1 protein

Organism: Homo sapiens
Type: enzyme
EC: 3.6.4.13
Location: Nucleus; Nucleus speckle
General function: Involved in nucleic acid binding
Specific function: Component of the THO subcomplex of the TREX complex. The TREX complex specifically associates with spliced mRNA and not with unspliced pre-mRNA. It is recruited to spliced mRNAs by a transcription-independent mechanism. Binds to mRNA upstream of the exon-junction complex (EJC) and is recruited in a splicing- and cap-dependent manner to a region near the 5' end of the mRNA where it functions in mRNA export. The recruitment occurs via an interaction between ALYREF/THOC4 and the cap-binding protein NCBP1. DDX39B functions as a bridge between ALYREF/THOC4 and the THO complex. The TREX complex is essential for the export of Kaposi's sarcoma-associated herpesvirus (KSHV) intronless mRNAs and infectious virus production. The recruitment of the TREX complex to the intronless viral mRNA occurs via an interaction between KSHV ORF57 protein and ALYREF/THOC4. Splice factor that is required for the first ATP-dependent step in spliceosome assembly and for the interaction of U2 snRNP with the branchpoint. Has both RNA-stimulated ATP binding/hydrolysis activity and ATP-dependent RNA unwinding activity. Even with the stimulation of RNA, the ATPase activity is weak. Can only hydrolyze ATP but not other NTPs. The RNA stimulation of ATPase activity does not have a strong preference for the sequence and length of the RNA. However, ssRNA stimulates the ATPase activity much more strongly than dsRNA. Can unwind 5' or 3' overhangs or blunt end RNA duplexes in vitro. The ATPase and helicase activities are not influenced by U2AF2 and ALYREF/THOC4.
Domains: Helicase_C; (PF00271), DEAD; (PF00270)

Associated metabolites
Adenosine triphosphate; Isopropyl alcohol (PMID 17139284, 17016423, 10592235); Water; ADP; Phosphate

Pathways
Influenza A (map05164); mRNA surveillance pathway (map03015); Nucleocytoplasmic transport (map03013); Spliceosome (map03040)

Gene Ontology
Biological process: intronless viral mRNA export from host nucleus; RNA secondary structure unwinding; spliceosomal complex assembly
Cellular component: cytoplasm; spliceosomal complex; nuclear speck; transcription export complex
Function: atp-dependent helicase activity; helicase activity; atpase activity, coupled; atpase activity; nucleoside-triphosphatase activity; nucleic acid binding; purine nucleoside binding; nucleoside binding; hydrolase activity; adenyl nucleotide binding; catalytic activity; adenyl ribonucleotide binding; atp binding; hydrolase activity, acting on acid anhydrides; hydrolase activity, acting on acid anhydrides, in phosphorus-containing anhydrides; pyrophosphatase activity; binding
Molecular function: ATP-dependent protein binding; U4 snRNA binding; U6 snRNA binding; ATP-dependent RNA helicase activity; ATP binding

References
PMID 14574404, PMID 15489334, PMID 19608861, PMID 18669648, PMID 19413330, PMID 16702430, PMID 7601445, PMID 9242493, PMID 11675789, PMID 12944400, PMID 14667819, PMID 15833825, PMID 15998806, PMID 15870275, PMID 17190602, PMID 17562711, PMID 18974867, PMID 19836239, PMID 15585580, PMID 15296731